Pathway figure: Three types of defects in copper dependent trafficking pathway among various types of missense mutations [,,]
Paper: Diagnosis of Wilson Disease in Young Children: Molecular Genetic Testing and a Paradigm Shift from the Laboratory Diagnosis. Jeong Kee Seo. Pediatr Gastroenterol Hepatol Nutr. 2012 Dec;15(4):197-209. PMC3746050, F2
Automatic matches of the figure's words to Homo sapiens gene names (unchecked): ATP7B, ATOX1, TCF23, SLC31A1, TG

Caption: Three types of defects in copper dependent trafficking pathway among various types of missense mutations [,,]. CTR1: copper-transporter 1, ER: endoplasmic reticulum, TGN: trans-Golgi network.
